Curated model of A. baumannii ATCC 19606 (BioModels MODEL2406250008): Ascorbate and aldarate metabolism; rn01100 Metabolic pathways
Organism: Acinetobacter baumannii ATCC 19606 = CIP 70.34 = JCM 6841
3 reactions and 6 genes.

reaction | equation | compartment | EC | gene rule | PMID
D-Glucuronolactone:NAD+ oxidoreductase | D-Glucuronolactone + NAD+ + 2 H2O <-> D-Glucarate + NADH + H+ | cytoplasm | 1.2.1.3 | PROKKA_03701 or PROKKA_02119 or PROKKA_02541 or PROKKA_00219 | -
D-Glucarate hydro-lyase | D-Glucarate <-> H2O + 5-Dehydro-4-deoxy-D-glucarate | cytoplasm | 4.2.1.40 | PROKKA_03327 | -
5-Dehydro-4-deoxy-D-glucarate hydro-lyase (decarboxylating) | 5-Dehydro-4-deoxy-D-glucarate <-> H2O + CO2 + 2,5-Dioxopentanoate | cytoplasm | 4.2.1.41 | PROKKA_03328 | -